L-kynurenine degradation in Burkholderia mallei (strain SAVP1)

Class: Amino-acid degradation

Sub-pathway: L-alanine and anthranilate from L-kynurenine
Step 1 of 1: Kynureninase, gene kynU (BMASAVP1_A0651), UniProt A1V194, EC 3.7.1.3
  L-kynurenine + H2O = anthranilate + L-alanine + H(+) [RHEA:16813]
  3-hydroxy-L-kynurenine + H2O = 3-hydroxyanthranilate + L-alanine + H(+) [RHEA:25143]
  Cofactors: pyridoxal 5'-phosphate
  Function: Catalyzes the cleavage of L-kynurenine (L-Kyn) and L-3-hydroxykynurenine (L-3OHKyn) into anthranilic acid (AA) and 3-hydroxyanthranilic acid (3-OHAA), respectively.
  Evidence for the pathway: by sequence model
